MNXR181408: alcohol dehydrogenase [NAD(P)+]

Reaction: NADH + (6E)-8-oxogeranial = eugenol + NAD(+)
Not balanced or not checked.
Compounds:
- NADH (MNXM10; chebi:57945), C21H27N7O14P2, charge -2, SMILES NC(=O)C1=CN([C@@H]2O[C@H](COP(=O)([O-])OP(=O)([O-])OC[C@H]3O[C@@H](N4C=NC5=C4N=CN=C5N)[C@H](O)[C@@H]3O)[C@@H](O)[C@H]2O)C=CC1
- (6E)-8-oxogeranial (MNXM1790; chebi:64239), C10H14O2, charge 0, SMILES C/C(C=O)=C\CC/C(C)=C/C=O
- eugenol (MNXM3594; chebi:4917), C10H12O2, charge 0, SMILES C=CCC1=CC(OC)=C(O)C=C1
- NAD(+) (MNXM8; chebi:57540), C21H26N7O14P2, charge -1, SMILES NC(=O)C1=CC=C[N+]([C@@H]2O[C@H](COP(=O)([O-])OP(=O)([O-])OC[C@H]3O[C@@H](N4C=NC5=C4N=CN=C5N)[C@H](O)[C@@H]3O)[C@@H](O)[C@H]2O)=C1
EC numbers: 1.1.1.71 (alcohol dehydrogenase [NAD(P)(+)])

The same reaction in each source database:
- ModelSEED rxn36074 (alcohol dehydrogenase [NAD(P)+]; ALCOHOL-DEHYDROGENASE-NADP+-RXN.c.metaexp.CPD-6481_CPD-9978_NAD_NADH; alcohol dehydrogenase [NAD(P)]; alcohol:NAD(P)+ oxidoreductase; aldehyde reductase (NADPH/NADH); retinal reductase): NAD + 3 H+ + Eugenol = NADH + 8-Oxogeranial
